PRKC (Protein kinase C isosimes)
Signalling relations curated in SPIKE. Organism: Homo sapiens.

- Family with members: PRKCB, PRKCE, PRKCD, PRKCA, PRKCZ, PRKCQ, PRKCH, PRKCI, PRKCG, PKN1, PRKD1, PRKD3, PKN2, PICK1
- Upstream: DAG activates (+) PRKC [Wang 2003, PMID 12791979] [Colon-Gonzalez 2006, PMID 16861033]
- Upstream: Ca_2+ activates (+) PRKC [Mahmmoud 2007, PMID 17160011]
- Downstream: PRKC inhibits (-) CDKN1B by phosphorylation [Forti 2011, PMID 21571010]
- Downstream: PRKC activates (+) RALB by phosphorylation [Wang 2010, PMID 20940393]
- Downstream: PRKC activates (+) GRB2 by physical interaction [Kawakami 2003, PMID 12881490]
- Downstream: PRKC activates (+) NFE2L2 by phosphorylation [Li 2004, PMID 15289456]
- Downstream: PRKC activates (+) SPHK2 by phosphorylation [Hait 2009, PMID 19729656]
- Downstream: PRKC activates (+) FST [Winters 2007, PMID 17482756]
- Downstream: PRKC inhibits (-) Lamins by phosphorylation, acting on LMNA [Goss 1994, PMID 8034666]
- Downstream: PRKC activates (+) RAF1 by phosphorylation [Chung 2006, PMID 17053865] [Kim 2005, PMID 15632134] [Kolch 1993, PMID 8321321]
- Downstream: PRKC activates (+) SRC [Levi 1998, PMID 9626657]
- Interacts with: MAP1LC3A [PMID 20562859]; DACTs (IP) [PMID 21718540]; VANGL [PMID 21718540]; GABARAPL1 [PMID 20562859]; MAP1LC3B [PMID 20562859]